XMU-MP-1
Mus musculus, Comparative Toxicogenomics Database, MeSH C000625617

Interactions in context:
- Verteporfin inhibits the reaction [[XMU-MP-1 co-treated with Cadmium Chloride] results in increased expression of CCN2 mRNA] (PMID 35027733)
- [XMU-MP-1 co-treated with Cadmium Chloride] results in increased expression of CCN2 mRNA (PMID 35027733)
- [Verteporfin co-treated with XMU-MP-1] promotes the reaction [Cadmium Chloride results in increased expression of MT1 mRNA] (PMID 35027733)
- XMU-MP-1 promotes the reaction [Cadmium Chloride results in increased expression of MT1 mRNA] (PMID 35027733)
- [Verteporfin co-treated with XMU-MP-1] promotes the reaction [Cadmium Chloride results in increased expression of MT2 mRNA] (PMID 35027733)
- XMU-MP-1 promotes the reaction [Cadmium Chloride results in increased expression of MT2 mRNA] (PMID 35027733)
